# CYP11B1-CYP11B2 fusion
KEGG variant 1585v1, Homo sapiens
Type: 
Gene: CYP11B2  cytochrome P450 family 11 subfamily B member 2

[Variations]
* chimeric CYP11B1/CYP11B2 gene

[Networks]
* CRH-ACTH-cortisol signaling (nt06310)

[Diseases]
* Glucocorticoid-remediable aldosteronism (GRA) (H00602)

[References]
* McMahon GT and Dluhy RG. Glucocorticoid-remediable aldosteronism. Cardiol Rev 12:44-8 (2004) doi:10.1097/01.crd.0000096417.42861.ce
* Lifton RP et al. A chimaeric 11 beta-hydroxylase/aldosterone synthase gene causes glucocorticoid-remediable aldosteronism and human hypertension. Nature 355:262-5 (1992) PMID:1731223
* Vaidya A et al. Genetics of primary aldosteronism. Endocr Pract 21:400-5 (2015) doi:10.4158/EP14512.RA
* Ferrari P et al. Juvenile hypertension, the role of genetically altered steroid metabolism. Horm Res 55:213-23 (2001) doi:10.1159/000049999
